Stearates
Mus musculus, Comparative Toxicogenomics Database, MeSH D013228

Effects on cell and tissue processes:
- [beta-hexachlorocyclohexane affects regulation of fatty acid metabolic process] which results in increased abundance of Stearates, in Liver (PMID 28397872)
